Tetracycline biosynthesis in Staphylococcus aureus
Subsystem of Staphylococcus aureus N315 (BioModels MODEL2007150001), a genome-scale metabolic model of Staphylococcus aureus. It holds 1 reaction and 4 genes.
The model assigns no subsystems; reactions are grouped by the KEGG pathway of their KEGG reaction, so a group may be only a fragment of its pathway.

1. Acetyl-CoA:carbon-dioxide ligase (ADP-forming) (R00742), EC 6.4.1.2
   ATP + Acetyl-CoA + HCO3- <-> ADP + Orthophosphate + Malonyl-CoA  (cytosol)
   Genes: SA1357 or SA1434 or SA1522 or SA1523

Genes: SA1357, SA1434, SA1522, SA1523